Valine, Leucine, and Isoleucine Metabolism in an organism that the file does not name
Subsystem of OptFlux repository model iCM925, a genome-scale metabolic model of an organism that the file does not name. It holds 2 reactions and 2 genes.

1. 2-aceto-2-hydroxybutanoate synthase (ACHBS), EC 2.2.1.6
   2obut + h + pyr → 2ahbut + co2  (cytoplasm)
   Genes: Cbei_0217

2. Ketol-acid reductoisomerase (2-Acetolactate) (KARA2), EC 1.1.1.86
   2ahbut + h + nadph → 23dhmp + nadp  (cytoplasm)
   Genes: Cbei_0218

Genes: Cbei_0217, Cbei_0218